Organism: Brucella melitensis biotype 2 (strain ATCC 23457)

Sub-pathway: CMP-3-deoxy-D-manno-octulosonate from 3-deoxy-D-manno-octulosonate and CTP
Step 1 of 1: 3-deoxy-manno-octulosonate cytidylyltransferase, gene kdsB (BMEA_A0040), UniProt C0RGA2, EC 2.7.7.38
  3-deoxy-alpha-D-manno-oct-2-ulosonate + CTP = CMP-3-deoxy-beta-D-manno-octulosonate + diphosphate [RHEA:23448]
  Location: Cytoplasm
  Evidence for the pathway: by sequence model

Pathway: CMP-3-deoxy-D-manno-octulosonate biosynthesis (nucleotide-sugar biosynthesis) in Brucella melitensis biotype 2 (strain ATCC 23457).
